Transcription factor/ other/ based on similarity

Organism: Bacillus subtilis 168
Source: SubtiWiki functional category

Parent categories: Information processing > Regulation of gene expression > Transcription factors and their control

Genes and their functions:
- mdxR (BSU_34630): regulation of starch and maltodextrin utilization
   product: transcriptional activator (LacI family)
   reaction: binds to the promoter region of the mdxR-yvdF-mdxE-mdxF-mdxG-yvdJ-yvdK-malL-pgcM operon and activates transcription [PMID 36723711]
- rmgR (BSU_30150): unknown
   localization: cell membrane (according to UniProt)
- whiA (BSU_34750): control of Z ring asembly and chromosome segregation
   product: Cell division protein
   reaction: in Enterococcus faecalis: transcription repressor of the yvcJ-glmR-whiA operon [PMID 38512984]
   localization: localizes to the nucleoid [PMID 24097947]
- yazB (BSU_00800): unknown
- ybfI (BSU_02220): unknown
- ybfP (BSU_02320): unknown
- ybzH (BSU_01889): unknown
   product: putative transcriptional regulator (ArsR family)
- yceK (BSU_02970): unknown
- ycgE (BSU_03080): unknown
- ycgK (BSU_03170): unknown
   product: transcriptional regulator (LysR family)
- ycnC (BSU_03850): unknown
- ycxD (BSU_03560): unknown
   cofactors: PLP
- yczG (BSU_03880): unknown
- ydeB (BSU_05130): unknown
- ydeE (BSU_05170): unknown
   localization: cytoplasm (according to Swiss-Prot)
- ydeF (BSU_05180): unknown
   cofactors: PLP
- ydeL (BSU_05240): unknown
   cofactors: PLP
   localization: nucleoid (Homogeneous) [PMID 16479537]
- ydeP (BSU_05290): unknown
   product: MarR/DUF24 family transcription regulator
- ydeS (BSU_05320): unknown
- ydfD (BSU_05370): unknown
   cofactors: PLP
- ydfF (BSU_05390): unknown
- ydfL (BSU_05460): unknown
- ydgC (BSU_05580): unknown
- ydgG (BSU_05640): unknown
- ydgJ (BSU_05670): unknown
- ydhC (BSU_05700): unknown
   product: transcriptional regulator (GntR family)
- yerC (BSU_06580): unknown
- yerO (BSU_06700): unknown
- yezC (BSU_06540): unknown
- yezE (BSU_06860): unknown
   product: putative transcriptional regulator (TetR family)
- yfiF (BSU_08250): unknown
- yfiR (BSU_08370): control of yfiS expression
   product: transcriptional regulator (TetR family)
- yfiV (BSU_08410): unknown
- ygzD (BSU_08899): unknown
   product: putative HTH-type transcriptional regulator
- yhbI (BSU_08990): unknown
- yhcF (BSU_09060): unknown
   product: transcriptional regulator (GntR family)
- yhdI (BSU_09480): unknown
   cofactors: PLP
- yhgD (BSU_10150): unknown
- yhjH (BSU_10510): unknown
   localization: cytoplasm (according to Swiss-Prot)
- yisR (BSU_10830): unknown
- yisV (BSU_10880): unknown
   cofactors: PLP
- yizB (BSU_11079): unknown
- ykoM (BSU_13340): unknown
- ykvN (BSU_13760): unknown
   product: MarR/DUF24 family transcription regulator
- ykvZ (BSU_13870): unknown
   product: transcriptional regulator (LacI family)
- ymfC (BSU_16810): unknown
   product: transcriptional regulator (GntR family)
- yoaU (BSU_18760): unknown
   product: transcriptional regulator (LysR family)
- yobD (BSU_18850): unknown
- yobQ (BSU_19050): unknown
   localization: cytoplasm (according to Swiss-Prot)
- yobS (BSU_19070): unknown
   product: similar to transcription factor
- yonR (BSU_21020): repression of SP-beta prophage genes during lysogenic growth
   product: lysogenic repressor of SP-beta prophage
- yopO (BSU_20820): unknown
- yopS (BSU_20780): unknown
- yotL (BSU_19840): unknown
- yozG (BSU_18740): unknown
- ypoP (BSU_21700): unknown
- yqaF (BSU_26340): unknown
- yqaG (BSU_26320): unknown
- yraN (BSU_26870): unknown
   product: transcriptional regulator (LysR family)
- yrdQ (BSU_26630): unknown
   product: transcriptional regulator (LysR family)
- ysfB (BSU_28670): unknown
- ysmB (BSU_28400): unknown
- ytcD (BSU_29030): unknown
   product: MarR/DUF24 family transcription regulator
- ytoI (BSU_29270): unknown
- ytzE (BSU_30020): unknown
   product: putative transcription factor
- yusT (BSU_32920): unknown
   product: transcriptional regulator (LysR family)
- yuzN (BSU_32669): unknown
- yvaF (BSU_33580): unknown
- yvaO (BSU_33670): unknown
- yvaV (BSU_33740): unknown
- yvbU (BSU_33990): unknown
   product: transcriptional regulator (LysR family)
- yvdT (BSU_34480): unknown
- yvkB (BSU_35200): unknown
- yvzC (BSU_33650): unknown
- ywbI (BSU_38310): control of expression of the ywbH-ywbG operon
   product: transcriptional regulator (LysR family)
   effectors: acetate activates ywbI to bind DNA [PMID 26060272]
- ywhA (BSU_37550): unknown
- ywoH (BSU_36440): unknown
- ywqM (BSU_36160): unknown
   product: transcriptional regulator (LysR family)
- ywzG (BSU_38018): unknown
- yxaD (BSU_40010): unknown
- yxbF (BSU_39850): unknown
- yxjO (BSU_38880): unknown
   product: transcriptional regulator (LysR family)
- yyaN (BSU_40800): unknown
- yybA (BSU_40710): unknown
   product: transcriptional regulator (MarR family)
- yybE (BSU_40670): unknown
   product: transcriptional regulator (LysR family)
- yydK (BSU_40130): unknown
   product: transcriptional regulator (GntR family)
